# CSGALNACT1 mutation
KEGG variant 55790v1, Homo sapiens
Type: Loss of function
Gene: CSGALNACT1  chondroitin sulfate N-acetylgalactosaminyltransferase 1

Variations
- mutations; OmimVar: 616615

Networks
- Glycosaminoglycan biosynthesis (nt06029)

Diseases
- Skeletal dysplasia with joint laxity and advanced bone age (H02551)

References
- Vodopiutz J et al. Chondroitin Sulfate N-acetylgalactosaminyltransferase-1 (CSGalNAcT-1) Deficiency Results in a Mild Skeletal Dysplasia and Joint Laxity. Hum Mutat 38:34-38 (2017) PMID:27599773
